MNXR130630: cruzipain

Reaction: FSKQ-N-(2,4-dinitrophenyl)ethylenediamine (MNXM162473) + S-benzyl-L-cysteine (MNXM81278) = S-Benzyl-CFSKQ-N-(2,4-dinitrophenyl)ethylenediamine (MNXM169055) + H2O (WATER)
Not balanced or not checked.
Compounds:
- FSKQ-N-(2,4-dinitrophenyl)ethylenediamine (MNXM162473; sabiorkM:25747)
- S-benzyl-L-cysteine (MNXM81278; chebi:145803), C10H13NO2S, charge 0, SMILES [NH3+][C@@H](CSCC1=CC=CC=C1)C(=O)[O-]
- S-Benzyl-CFSKQ-N-(2,4-dinitrophenyl)ethylenediamine (MNXM169055; sabiorkM:26726)
- H2O (WATER; mnx:WATER), H2O, charge 0, SMILES [H]O[H]
EC numbers: 3.4.22.51 (cruzipain)

The same reaction in each source database:
- SABIO-RK 11597: H2O + S-Benzyl-CFSKQ-N-(2,4-dinitrophenyl)ethylenediamine = S-Benzyl-L-cysteine + FSKQ-N-(2,4-dinitrophenyl)ethylenediamine
